Left side:
- (1R)-(1-hydroxyethyl)phosphonate [(1R)-(1-hydroxyethyl)phosphonate(1−)]: CHEBI:194177; formula C2H6O4P, charge -1; SMILES C[C@H](O)P(=O)([O-])O
- O2 [dioxygen]: CHEBI:15379; formula O2, charge 0; SMILES O=O
Right side:
- acetate: CHEBI:30089; formula C2H3O2, charge -1; SMILES CC(=O)[O-]
- phosphate [hydrogenphosphate]: CHEBI:43474; formula HO4P, charge -2; SMILES O=P([O-])([O-])O
- 2 x H(+) [hydron]: CHEBI:15378; formula H, charge 1; SMILES [H+]
Reaction SMILES (left to right): C[C@H](O)P(=O)([O-])O.O=O>>CC(=O)[O-].O=P([O-])([O-])O.[H+].[H+]
Status: approved, chemically balanced.

Enzymes curated in Swiss-Prot (1 proteins, 1 organisms):
- Gimesia maris (strain ATCC 29201 / DSM 8797 / 534-30) (Planctomyces maris): phnZ1, Hydroxymethylphosphonate dioxygenase (P0DX12; experimental; PMID:30810303)

Literature: PMID:30810303

These participants make up RHEA:75123: (1R)-(1-hydroxyethyl)phosphonate + O2 = acetate + phosphate + 2 H(+)
Cross-references: MetaCyc RXN-20742
